Pathway figure: Many potential signaling pathways for adiponectin in endothelial cells
Paper: Insulin Resistance and Other Metabolic Risk Factors. Asma Siddique, et al. Clin Liver Dis. ;15(2):10.1016/j.cld.2011.03.007. PMC3874238, F4
Possible Homo sapiens genes, matched automatically to the figure's text: ADIPOQ, PIK3CA, PIK3CD, PIK3CG, CASP14, MAPK11, PIK3R3, AKT3, MAPK8, AKT2, PIK3CB, MFAP1, CASP12, CASP10, NOS3, CASP1, MAPK1, CASP2, CASP3, MAPK10, MAPK13, MAPK12, PIK3R6, PIK3R5, PIK3R4, CASP8, CASP9, AKT1, MAPK14, CASP4, MAPK3, CASP6, CASP7, MAPK9, CASP5

Caption: Many potential signaling pathways for adiponectin in endothelial cells. Both isoforms of the adiponectin receptor (AdipoR1 and AdipoR2) are expressed in endothelial cells, but mRNA for the AdipoR1 receptor, with a higher affinity for Globular Adiponectin (gAd), is more abundant. As in metabolically responsive tissues, one of the major signaling effects of adiponectin in endothelial cells is activation of AMP kinase. AMP kinase, in turn, activates Endothelial Nitric Oxide Synthase (eNOS) via a pathway that also appears to be dependent on Akt activation, which is linked upstream to phosphatidylinositol 3_-kinase (PI-3K) signaling. Both eNOS activation and Akt activation contribute to the effects of adiponectin on angiogenesis. Adiponectin also inhibits oxidized Low Density Lipoprotein (oxLDL)-induced superoxide production, possibly through inhibition of cellular NAD(P)H oxidase activity. Reduced ROS generation may enhance (Nitric Oxide) NO production and diminish cell proliferation by adiponectin by ameliorating the suppression of eNOS activity and NO quenching by Reactive Oxygen Species (ROS) and by blocking oxLDLinduced MAPK activation, respectively. Adiponectin can also lead to endothelial apoptosis via upstream caspase activation. The solid arrows and dotted lines reflect stimulatory and inhibitory effects, respectively. (From Goldstein BJ, Scalia R. Adiponectin: A novel adipokine linking adipocytes and vascular function. J Clin Endocrinol Metab 2004;89(6):2563–68; @ The Endocrine Society; with permission.)
